Brain Stem Ischemia, Transient
Organism: Homo sapiens
Source: DisGeNet, disease

Members (10):
ADORA1, BAD, C3, CASP9, CYCS, HTRA2, ILK, NDRG2, SOD1, SOD2